iECO26_1355: Histidine Metabolism
Organism: Escherichia coli O26:H11 str. 11368
10 reactions and 9 genes.

1. Phosphoribosylpyrophosphate synthetase, EC 2.7.6.1
   ATP + Alpha-D-Ribose 5-phosphate ⇌ AMP + H+ + 5-Phospho-alpha-D-ribose 1-diphosphate  (cytosol)
   Genes: prsA

2. ATP phosphoribosyltransferase, EC 2.4.2.17
   ATP + 5-Phospho-alpha-D-ribose 1-diphosphate → Diphosphate + 1-(5-Phosphoribosyl)-ATP  (cytosol)
   Genes: hisG

3. Phosphoribosyl-ATP pyrophosphatase, EC 3.6.1.31
   H2O + 1-(5-Phosphoribosyl)-ATP → H+ + Diphosphate + 1-(5-Phosphoribosyl)-AMP  (cytosol)
   Genes: hisI

4. Phosphoribosyl-AMP cyclohydrolase, EC 3.5.4.19
   H2O + 1-(5-Phosphoribosyl)-AMP → 1-(5-Phosphoribosyl)-5-[(5-phosphoribosylamino)methylideneamino]imidazole-4-carboxamide  (cytosol)
   Genes: hisI

5. 1-(5-phosphoribosyl)-5-[(5-phosphoribosylamino)methylideneamino)imidazole-4-carboxamide isomerase, EC 5.3.1.16
   1-(5-Phosphoribosyl)-5-[(5-phosphoribosylamino)methylideneamino]imidazole-4-carboxamide ⇌ 5-[(5-phospho-1-deoxyribulos-1-ylamino)methylideneamino]-1-(5-phosphoribosyl)imidazole-4-carboxamide  (cytosol)
   Genes: hisA

6. Imidazole-glycerol-3-phosphate synthase, EC 4.1.3.-, 2.4.2.-
   L-Glutamine + 5-[(5-phospho-1-deoxyribulos-1-ylamino)methylideneamino]-1-(5-phosphoribosyl)imidazole-4-carboxamide → 5-Amino-1-(5-Phospho-D-ribosyl)imidazole-4-carboxamide + D-erythro-1-(Imidazol-4-yl)glycerol 3-phosphate + L-Glutamate + H+  (cytosol)
   Genes: hisH and hisF

7. Imidazoleglycerol-phosphate dehydratase, EC 4.2.1.19
   D-erythro-1-(Imidazol-4-yl)glycerol 3-phosphate → H2O + 3-(Imidazol-4-yl)-2-oxopropyl phosphate  (cytosol)
   Genes: hisB

8. Histidinol-phosphate transaminase, EC 2.6.1.9
   L-Glutamate + 3-(Imidazol-4-yl)-2-oxopropyl phosphate → 2-Oxoglutarate + L-Histidinol phosphate  (cytosol)
   Genes: hisC

9. Histidinol-phosphatase, EC 3.1.3.15
   H2O + L-Histidinol phosphate → L-Histidinol + Phosphate  (cytosol)
   Genes: hisB

10. Histidinol dehydrogenase, EC 1.1.1.23
   H2O + L-Histidinol + 2 NAD+ → 3 H+ + L-Histidine + 2 NADH  (cytosol)
   Genes: hisD